TGFA (Homo sapiens): relations recorded in Comparative Toxicogenomics Database
Pathway Commons computed the links between genes from records about chemicals. Many just mean that two genes share a chemical or a treatment in the cited papers.

TGFA changes the state of AKT1 [PMID 1374684, 1381348, 2466336, 2833705, 7543144, 7624799 and 116 more]; ALG2 [PMID 9263032, 11527950, 18997320]; ALOX5 [PMID 7577949, 9263032, 11527950]; ALPP [PMID 9263032, 11527950, 16815919]; ANXA5 [PMID 9263032, 11527950, 11578147, 16076491]; AOC1 [PMID 9263032, 11527950, 12072962]; BID [PMID 9263032, 11527950, 19284563]; CALM1 [PMID 9263032, 11527950, 15381065, 15628869]; CAPN1 [PMID 9263032, 11527950, 31398423]; CASR [PMID 9263032, 11527950]; CDK5R1 [PMID 9263032, 11527950, 18242949]; CP [PMID 9263032, 11527950, 17242517]; EGFR [PMID 1688559, 2022652, 2543678, 8845374, 14560030, 21266357 and 4 more]; ELK1; ERBB2 [PMID 30137596]; ERBB3; F8 [PMID 9263032, 11513607, 11527950]; GABBR1 [PMID 9263032, 11527950, 15627515]; GABBR2 [PMID 9263032, 11527950, 15627515]; GAST [PMID 9263032, 9277405, 11527950]; IL1B [PMID 9263032, 11527950, 21320518]; IL2 [PMID 9263032, 11527950, 21320518]; ITGB1BP2 [PMID 9263032, 11527950, 23184943]; ITIH1 [PMID 9263032, 11527950, 16768462]; ITIH2 [PMID 9263032, 11527950, 16768462].
TGFA changes the state of JUN [PMID 27117977]; MAPK1 [PMID 21266357, 22553343]; MAPK3 [PMID 21266357, 22553343]; MARCO [PMID 9263032, 11527950, 18836211]; MGP [PMID 9263032, 11527950, 18369157]; MMP2 [PMID 9263032, 11527950, 22314268]; MMP9 [PMID 9263032, 11527950, 22314268]; OCLN [PMID 9263032, 11054866, 11527950]; PCDH19 [PMID 9263032, 11527950, 18469813]; PRL [PMID 6197504, 9263032, 11527950]; PRLR [PMID 6197504, 9263032, 11527950]; PTK2 [PMID 9263032, 10640419, 10806474, 11054866, 11527950, 15090535 and 6 more]; RAF1; RPS6 [PMID 21266357]; RYR1 [PMID 9263032, 11527950, 15381065, 15628869]; S100A13 [PMID 9263032, 11527950, 16766622]; S100A2 [PMID 9263032, 11527950, 17239974]; S100A8 [PMID 9263032, 11527950, 17050004]; S100A9 [PMID 9263032, 11527950, 17050004]; SOD1 [PMID 9263032, 11527950]; SUGT1 [PMID 9263032, 11527950, 23184943]; TJP1 [PMID 9263032, 11054866, 11527950]; TNFAIP6 [PMID 9263032, 11527950, 16768462]; TNNC1 [PMID 9263032, 11527950, 18212018]; UMOD [PMID 9263032, 11527950, 35263610].
TGFA changes the state of WNT5A [PMID 9263032, 11527950, 24658506].
TGFA controls expression of ATG5 [PMID 27117977]; CFTR [PMID 27117977]; CXCL10 [PMID 21756928]; CXCL8 [PMID 21756928]; FOS [PMID 7588619, 7889942, 8386592, 11145955, 11988758, 15564374 and 4 more]; GPER1; PTGS2; TNF [PMID 21756928].
TGFA controls production of Ca ++ [PMID 9263032, 11527950].
TGFA has its expression controlled by CXCL16 [PMID 34653535]; EGF [PMID 8638660, 24758408]; ELANE; ESR2 [PMID 19059307]; PIK3CA; PPARA [PMID 19710929]; SCARB1 [PMID 34653535]; TP53 [PMID 7651386, 15016801].
TGFA has its state changed by ABCC2 [PMID 22820758, 24555532, 29681089]; AGTR1 [PMID 22820758, 24555532, 26599707]; ALDH1A1 [PMID 16473924, 27793605]; ALDH1A2 [PMID 10862743, 12547725, 16166285, 16368932, 16473924, 16818722 and 4 more]; ALDH1A3 [PMID 16207763, 16473924, 16836633, 17473173, 17526768, 18831967 and 1 more]; AMPD2 [PMID 25496463, 34070360]; APP [PMID 22820758, 24555532, 33971107]; AQP7 [PMID 11972053]; AQP9 [PMID 11972053, 19341753]; AR [PMID 24555532]; AS3MT [PMID 28537708]; BICD1 [PMID 22820758, 24555532, 31846791]; CAT [PMID 22820758, 24555532, 30477822]; CDH13 [PMID 22820758, 24555532, 30476760]; CES2 [PMID 11716702, 12171891, 15592324, 15723263, 16203781, 16271446]; CTSL [PMID 23968587]; CXCL8; CYP1A1 [PMID 22820758, 24555532, 29627601, 29681089]; CYP1A2 [PMID 22820758, 24555532, 29681089]; CYP26A1 [PMID 16473924, 18059332]; CYP26B1 [PMID 16473924, 29379198]; CYP2B6 [PMID 22820758, 24555532, 29681089]; CYP2C19 [PMID 22820758, 24555532, 29681089]; CYP2D6 [PMID 22820758, 24555532, 29681089]; EGFR [PMID 24555532, 31773452].
TGFA has its state changed by ERBB2 [PMID 31773452]; FLOT1 [PMID 22669515, 24844442]; FLOT2 [PMID 22669515, 24844442]; GEMIN4 [PMID 22820758, 24555532]; GRB14 [PMID 22820758, 24555532, 27281273]; GRP; GSTO1 [PMID 16930657]; GSTP1 [PMID 22228263, 22820758, 24117884, 24555532, 30477822]; HBEGF [PMID 24555532]; HCAR2 [PMID 16386710, 16473924]; HCAR3 [PMID 16386710, 16473924]; HMOX1 [PMID 16473924, 21660147]; IL1F10 [PMID 22820758, 24555532, 31846791]; IL1RN [PMID 22820758, 24555532, 31846791]; IL6 [PMID 22820758, 24555532, 25133672, 26911440]; KCNQ1 [PMID 22820758, 24555532, 27281273]; MIR149 [PMID 22820758, 24555532, 34331613]; NAT2 [PMID 22820758, 24555532, 29681089]; PNP [PMID 12928150, 19248796]; PPARG [PMID 16473924]; PRKAA2 [PMID 22820758, 24555532, 29753072]; PSEN1 [PMID 22820758, 24555532, 33971107]; PTGDS [PMID 16386710, 16473924]; PTGS1 [PMID 16386710, 16473924]; PTPRD [PMID 22820758, 24555532, 27281273].
TGFA has its state changed by RDH10 [PMID 16473924, 16982809]; SDR16C5 [PMID 16473924, 27793605]; SLC29A1 [PMID 9396714, 11179696, 21283641, 28041785, 34070360]; SLC29A2 [PMID 9396714, 34070360]; SLCO1B1 [PMID 16479312, 22820758, 24555532, 29681089]; SLCO1B3 [PMID 22820758, 24555532, 29681089]; SOD2 [PMID 22820758, 24555532, 30477822]; TAB2 [PMID 22820758, 24555532]; TAC1; TRPV1 [PMID 22820758, 24555532, 26599707]; UBE2E2 [PMID 22820758, 24555532, 27281273]; VPS26A [PMID 22820758, 24555532, 27281273]; XPC [PMID 22820758, 24555532, 26655675].
TGFA is affected by (+)-catechin [PMID 24763279]; 1,1,1-Trichloro-2-(o-chlorophenyl)-2-(p-chlorophenyl)ethane [PMID 19371625]; 17alpha-ethynylestradiol [PMID 17942748, 18936297, 26865667]; 17beta-estradiol [PMID 1534540, 9162057, 11498938, 11581164, 11813992, 12594813 and 10 more]; 2,3,7,8-tetrachlorodibenzodioxine [PMID 1447203, 2033054, 7755487, 9163677, 9787404, 10833433 and 10 more]; 2,3-bis(4-hydroxyphenyl)propionitrile [PMID 35007301]; 2-(2-amino-3-methoxyphenyl)chromen-4-one [PMID 19749156]; 4,4'-sulfonyldiphenol [PMID 30951980, 34831106]; 5-fluorouracil; 6-diazo-5-oxo-L-norleucine [PMID 8638660]; Arsenic [PMID 17056473, 19945496, 19962721]; CGP 52608 [PMID 28238834]; Copper [PMID 30911355]; Delta(9)-tetrahydrocannabinol [PMID 29928919]; Glucose [PMID 1518840, 8638660]; KN-93 [PMID 32535744]; Lactic Acid [PMID 30851411]; PD 168393 [PMID 21967610]; Resveratrol [PMID 10783318, 12594813, 15120416, 21967610]; SB-202190 [PMID 24844442]; acteoside [PMID 21967610]; adenosine [PMID 34070360]; all-trans-retinoic acid [PMID 16473924, 20488242, 21934132]; arsenite(3-) [PMID 23974009, 25257954, 31646340, 31773452]; batimastat [PMID 15319441, 27117977].
TGFA is affected by bazedoxifene [PMID 35007301]; benzo[a]pyrene [PMID 27901495, 32234424]; benzo[e]pyrene [PMID 30157460]; bis(2-chloroethyl) sulfide [PMID 18955075, 33491125]; bisphenol A [PMID 19371625, 20170705, 23019147, 25181051, 31230753, 32353937 and 2 more]; bisphenol F [PMID 34831106]; butan-1-ol [PMID 29432896]; butanal [PMID 26079696]; butane-2,3-dione [PMID 30851105]; cadmium atom [PMID 31646340, 35301059]; calcitriol [PMID 16002434]; carvacrol [PMID 32535744]; chelator [PMID 30911355]; cisplatin [PMID 27392435, 27594783]; cycloheximide [PMID 15228094]; dexamethasone [PMID 12077271]; diclofenac [PMID 19022234]; diethylstilbestrol [PMID 15336711, 19371625]; dimethylarsinic acid [PMID 17720352]; dioxygen [PMID 11171960]; doxorubicin [PMID 30031762]; erlotinib hydrochloride [PMID 22553343]; ethanol [PMID 29432896]; etoposide [PMID 15228094]; fluoride salt [PMID 19962721].
TGFA is affected by formaldehyde [PMID 28937961]; fulvestrant [PMID 20540524, 31646340, 34831106]; gefitinib [PMID 15723263, 21266357]; genistein [PMID 10783318, 19371625, 23019147, 26865667]; irinotecan [PMID 15723263]; isobutanol [PMID 29432896]; kaempferol [PMID 10783318]; lansoprazole [PMID 9881512]; leflunomide [PMID 28988120]; lipopolysaccharide [PMID 32800949]; lycopene [PMID 16886892]; marimastat [PMID 15342401]; melittin [PMID 22613720]; methapyrilene [PMID 30157460]; methotrexate [PMID 21678067, 24449571]; methylarsonous acid [PMID 20886546]; paracetamol [PMID 29067470]; pirinixic acid [PMID 19710929]; poly(propyleneimine) analog [PMID 16308212]; progesterone [PMID 20660070]; pyrvinium [PMID 27542212]; quercetin [PMID 10783318, 12888923]; quinomethionate [PMID 15387888]; raloxifene hydrochloride [PMID 19059307, 35007301]; resorcinol [PMID 10783318].
TGFA is affected by rottlerin [PMID 15723263]; rutin [PMID 21967610]; silicon dioxide [PMID 24844442, 25895662, 34653535]; sodium arsenite [PMID 8917704, 9219559, 9846968, 20886546, 28589171, 30090515 and 2 more]; sunitinib [PMID 31533062]; tamoxifen [PMID 14699072, 19059307, 24758408]; temozolomide [PMID 31758290]; tert-butyl hydroperoxide [PMID 15336504]; trans-piceid [PMID 21967610]; trichostatin A [PMID 24935251]; troglitazone [PMID 19022234]; tyrphostin AG 1478 [PMID 11309286, 19749156, 24555532]; valproic acid [PMID 10689198, 23179753, 24935251, 28001369]; vemurafenib [PMID 27169980]; zearalenone [PMID 19371625].
TGFA is in a complex with RORA.